RAB40B (RAB40B, member RAS oncogene family)
Signalling relations curated in SPIKE. Organism: Homo sapiens.

Member of: Rab GTPases (family)